Cfc1 (MGI:MGI:109448)
GO-CAM causal activity model. Organism: Mus musculus.

Annotated activities:
- Cfc1 acts causally upstream of or within determination of left/right symmetry [mutant phenotype: PMID 10521397]
- Cfc1 acts causally upstream of or within spleen development [mutant phenotype: PMID 10521397]
- Cfc1 acts causally upstream of or within left lung morphogenesis [mutant phenotype: PMID 10521397]
- Cfc1 acts causally upstream of or within coronary vasculature development [mutant phenotype: PMID 25807483]
- Cfc1 acts causally upstream of or within liver development [mutant phenotype: PMID 10521397]
- Cfc1 acts causally upstream of or within post-embryonic development [mutant phenotype: PMID 10521397]
- Cfc1 acts causally upstream of or within anatomical structure development (results in development of chorion) [genetic interaction: PMID 11412024]
- Cfc1 acts causally upstream of or within digestive tract morphogenesis [mutant phenotype: PMID 10521397]
- Cfc1 acts causally upstream of or within anatomical structure development (results in development of amnion) [genetic interaction: PMID 11412024]
- Cfc1 acts causally upstream of or within atrial septum morphogenesis [mutant phenotype: PMID 10521397]
- Cfc1 acts causally upstream of or within respiratory system development [mutant phenotype: PMID 10521397]
- Cfc1 acts causally upstream of or within endoderm development (results in development of extraembryonic visceral endoderm) [genetic interaction: PMID 11412024]
- Cfc1 acts causally upstream of or within anterior/posterior pattern specification (occurs in embryo ectoderm) [genetic interaction: PMID 11412024]
- Cfc1 acts causally upstream of or within heart morphogenesis [mutant phenotype: PMID 10521397]
- Cfc1 acts causally upstream of or within heart looping [mutant phenotype: PMID 10521397]